Organism: Ipomoea batatas (Sweet potato) (Convolvulus batatas)

Sub-pathway: trans-cinnamate from L-phenylalanine
Step 1 of 1: Phenylalanine ammonia-lyase, gene PAL, UniProt P14166, EC 4.3.1.24
  L-phenylalanine = (E)-cinnamate + NH4(+) [RHEA:21384]
  Location: Cytoplasm
  Evidence for the pathway: curator inference
Step 1 of 1: Phenylalanine ammonia-lyase, UniProt Q42858, EC 4.3.1.24
  L-phenylalanine = (E)-cinnamate + NH4(+) [RHEA:21384]
  Location: Cytoplasm
  Evidence for the pathway: curator inference

Pathway: trans-cinnamate biosynthesis (phenylpropanoid metabolism) in Ipomoea batatas (Sweet potato) (Convolvulus batatas).
